Insulin/insulin-like growth factor signaling (IIS) and target of rapamycin pathway (TOR) pathways
Longevity GWAS Using the Drosophila Genetic Reference Panel. Dobril K. Ivanov, et al. J Gerontol A Biol Sci Med Sci. 2015 Dec;70(12):1470-1478. PMC4631106, F4

Overview of the insulin/insulin-like growth factor signaling (IIS) and target of rapamycin pathway (TOR) pathways. Rectangles represent genes; diamonds: molecules; triangles: environmental factors; trapezoids: other than IIS or TOR pathways; octagons: transcription factors; arrow lines represent activation; red t-shaped lines represent inhibition; brown boxes starting with c_ represent complexes; yellow boxes represent putative genes part of the IIS (CG11523) or TOR (RpS9) pathways; genes circled in red represent genes found in the top-ranked genes in the gene-based analysis; black horizontal line represents a symbolic separation between the TOR and IIS pathways.

Candidate Drosophila melanogaster genes, from OCR of the figure and alias matching: ImpL2, Sos, tor, mTor, tak, Lnk, He, Dsor1, sei, Dredd, pur, rag, ci, Rw, wdb, ca, Sesn, Sin1, Cor, melt, gpp, ire, SA2, Thor
